Glyoxylate Metabolism in Escherichia coli str. K-12 substr. MG1655
Subsystem of iJO1366, a genome-scale metabolic model of Escherichia coli str. K-12 substr. MG1655. It holds 4 reactions and 4 genes.

1. Glyoxalate carboligase, EC 4.1.1.47
   2 Glyoxylate + H+ → 2-Hydroxy-3-oxopropanoate + CO2  (cytosol)
   Genes: gcl [b0507]
   Rhea 10138, 10139; KEGG R00013; MetaNetX MNXR100303

2. Glycerate kinase, EC 2.7.1.31
   ATP + (R)-Glycerate → 3-Phospho-D-glycerate + ADP + H+  (cytosol)
   Genes: glxK [b0514]
   Rhea 23518, 23519; KEGG R01514; MetaNetX MNXR100328

3. Glycolate dehydrogenase (NAD), EC 1.1.1.79, 1.1.1.26, 1.1.1.29
   Glyoxylate + H+ + NADH → Glycolate + NAD+  (cytosol)
   Genes: ghrB [b3553] or ghrA [b1033]
   Rhea 18231, 18230; KEGG R00717; MetaNetX MNXR100331

4. Glycolate dehydrogenase (NADP), EC 1.1.1.79
   Glyoxylate + H+ + NADPH → Glycolate + NADP+  (cytosol)
   Genes: ghrA [b1033] or ghrB [b3553]
   Rhea 10995, 10994; KEGG R00465; MetaNetX MNXR100332